SN-38 carboxylate form
KEGG compound C11366

Properties
- Formula: C22H21N2O6
- Exact mass: 409.14
- Mol weight: 409.4119

Cross-references
- PubChem: 13540
- ChEBI: 8989
- NIKKAJI: J620.502J
